Gli3 (MGI:MGI:95729)
Organism: Mus musculus
Type: Gene Ontology causal activity model

Annotated activities:
- Gli3 has RNA polymerase II cis-regulatory region sequence-specific DNA binding [sequence orthology: GO_REF:0000008]
- Gli3 has RNA polymerase II transcription regulatory region sequence-specific DNA binding [sequence orthology: GO_REF:0000008]
- Gli3 has chromatin binding; input Pax2; occurs in metanephros [genetic interaction: PMID 16396903]
- Gli3 has chromatin binding; input Sall1; occurs in metanephros [genetic interaction: PMID 16396903]
- Gli3 acts causally upstream of or within embryonic neurocranium morphogenesis (occurs in vault of skull) [mutant phenotype: PMID 27395007]
- Gli3 acts causally upstream of or within forebrain dorsal/ventral pattern formation [mutant phenotype: PMID 10625551]
- Gli3 acts causally upstream of or within dorsal/ventral pattern formation (occurs in midbrain roof plate) [mutant phenotype: PMID 16571630]
- Gli3 acts causally upstream of or within roof of mouth development (results in development of palatal shelf) [mutant phenotype: PMID 18816854]
- Gli3 acts causally upstream of or within camera-type eye development [genetic interaction: PMID 18582859]
- Gli3 acts causally upstream of or within branching involved in ureteric bud morphogenesis [genetic interaction: PMID 16396903]
- Gli3 acts causally upstream of or within heart development (results in development of outflow tract) [genetic interaction: PMID 11172440]
- Gli3 acts causally upstream of or within layer formation in cerebral cortex [mutant phenotype: PMID 21525285]
- Gli3 acts causally upstream of or within dorsal/ventral pattern formation (occurs in neural tube) [mutant phenotype: PMID 14723851]
- Gli3 acts causally upstream of or within larynx morphogenesis (occurs in larynx) [mutant phenotype: PMID 28177282]
- Gli3 acts causally upstream of or within metanephros development (results in development of metanephros) [genetic interaction: PMID 16396903]
- Gli3 acts causally upstream of or within smoothened signaling pathway (part of ventral spinal cord interneuron specification; occurs in future spinal cord; occurs in interneuron) [genetic interaction: PMID 15215207]
- Gli3 acts causally upstream of or within vocalization behavior [mutant phenotype: PMID 28177282]
- Gli3 acts causally upstream of or within pallium development (results in development of telencephalon) [mutant phenotype: PMID 10409502]
- Gli3 acts causally upstream of or within telencephalon development [mutant phenotype: PMID 19036983]
- Gli3 acts causally upstream of or within embryonic limb morphogenesis [mutant phenotype: PMID 19809516]
- Gli3 acts causally upstream of or within mammary gland development (results in development of abdominal mammary gland) [mutant phenotype: PMID 16914490]
- Gli3 acts causally upstream of or within regulation of DNA-templated transcription (input Shh) [mutant phenotype: PMID 9152009]
- Gli3 acts causally upstream of or within brain development [mutant phenotype: PMID 12435361]
- Gli3 acts causally upstream of or within regulation of smoothened signaling pathway (part of dorsal/ventral neural tube patterning; occurs in neural tube) [genetic interaction: PMID 28817564]
- Gli3 acts causally upstream of or within smoothened signaling pathway (occurs in medulla oblongata roof) [genetic interaction: PMID 16571630]
- Gli3 acts causally upstream of or within camera-type eye morphogenesis [mutant phenotype: PMID 8387379]
- Gli3 acts causally upstream of or within mammary gland development (results in development of thoracic mammary gland) [mutant phenotype: PMID 16914490]
- Gli3 acts causally upstream of or within smoothened signaling pathway (part of spinal cord motor neuron cell fate specification; occurs in future spinal cord; occurs in motor neuron) [genetic interaction: PMID 15215207]
- Gli3 acts causally upstream of or within branching morphogenesis of an epithelial tube [mutant phenotype: PMID 16247775]
- Gli3 acts causally upstream of or within negative regulation of neuron differentiation (occurs in telencephalon) [mutant phenotype: PMID 19048639]
- Gli3 acts causally upstream of or within negative regulation of cell population proliferation [genetic interaction, mutant phenotype: PMID 16396903, PMID 17328886, PMID 20570969]
- Gli3 acts causally upstream of or within neuron fate commitment (results in commitment to Cajal-Retzius cell) [mutant phenotype: PMID 16168404]
- Gli3 acts causally upstream of or within limb morphogenesis [mutant phenotype: PMID 9268572]
- Gli3 acts causally upstream of or within dorsal/ventral pattern formation (occurs in neural tube roof plate) [mutant phenotype: PMID 12435629]
- Gli3 acts causally upstream of or within forebrain development (results in development of cerebral cortex marginal layer) [mutant phenotype: PMID 16168404]
- Gli3 acts causally upstream of or within smoothened signaling pathway (occurs in forelimb) [genetic interaction: PMID 16284117]
- Gli3 acts causally upstream of or within pattern specification process (occurs in trunk somite) [genetic interaction: PMID 14602680]
- Gli3 acts causally upstream of or within smoothened signaling pathway (occurs in optic cup) [genetic interaction: PMID 17043310]
- Gli3 acts causally upstream of or within negative regulation of cell differentiation (occurs in forelimb) [genetic interaction: PMID 16284117]
- Gli3 acts causally upstream of or within central nervous system development [mutant phenotype: PMID 12435629]
- Gli3 acts causally upstream of or within proximal/distal pattern formation (occurs in eye) [mutant phenotype: PMID 16342201]
- Gli3 acts causally upstream of or within telencephalon development (results in development of telencephalon) [mutant phenotype: PMID 19048639]
- Gli3 acts causally upstream of or within smoothened signaling pathway (occurs in neural tube) [genetic interaction: PMID 12435628]
- Gli3 acts causally upstream of or within negative regulation of apoptotic process [mutant phenotype: PMID 19048639]
- Gli3 acts causally upstream of or within positive regulation of neuroblast proliferation [mutant phenotype: PMID 20943929]
- Gli3 acts causally upstream of or within axon guidance (occurs in thalamus) [mutant phenotype: PMID 20943929]
- Gli3 acts causally upstream of or within forebrain development (results in development of cerebral cortex ventricular layer) [mutant phenotype: PMID 16168404]
- Gli3 acts causally upstream of or within tube development (results in development of trachea) [genetic interaction: PMID 9731531]
- Gli3 acts causally upstream of or within positive regulation of DNA-templated transcription [direct assay: PMID 17328886]
- Gli3 acts causally upstream of or within lambdoid suture morphogenesis [mutant phenotype: PMID 20570969]
- Gli3 acts causally upstream of or within positive regulation of protein import into nucleus [genetic interaction: PMID 17043310]
- Gli3 acts causally upstream of or within embryonic skeletal system morphogenesis [genetic interaction: PMID 15728667]
- Gli3 acts causally upstream of or within in utero embryonic development [mutant phenotype: PMID 16254602]
- Gli3 acts causally upstream of or within anatomical structure development (results in development of anal canal) [genetic interaction: PMID 11485934]
- Gli3 acts causally upstream of or within developmental growth (occurs in lung) [mutant phenotype: PMID 9268579]
- Gli3 acts causally upstream of or within axon guidance (occurs in cerebral cortex) [mutant phenotype: PMID 20943929]
- Gli3 acts causally upstream of or within embryonic digestive tract development [mutant phenotype: PMID 10693670]
- Gli3 acts causally upstream of or within positive regulation of chondrocyte differentiation [mutant phenotype: PMID 17328886]
- Gli3 acts causally upstream of or within regulation of gene expression (occurs in embryo; input Fzd8) [genetic interaction: PMID 18799682]
- Gli3 acts causally upstream of or within melanocyte differentiation [mutant phenotype: PMID 18397875]
- Gli3 acts causally upstream of or within cerebral cortex radial glia-guided migration (occurs in cerebral cortex) [mutant phenotype: PMID 9232833]
- Gli3 acts causally upstream of or within negative regulation of DNA-templated transcription [direct assay: PMID 12435627]
- Gli3 acts causally upstream of or within positive regulation of osteoblast differentiation [mutant phenotype: PMID 20570969]
- Gli3 acts causally upstream of or within negative regulation of transcription by RNA polymerase II [sequence orthology: GO_REF:0000008]
- Gli3 acts causally upstream of or within odontogenesis of dentin-containing tooth [genetic interaction: PMID 9655803]
- Gli3 acts causally upstream of or within mammary gland development (results in development of mammary gland) [mutant phenotype: PMID 16914490]
- Gli3 acts causally upstream of or within anterior/posterior pattern specification [mutant phenotype: PMID 22841643]
- Gli3 acts causally upstream of or within brain development (results in development of brain) [mutant phenotype: PMID 8026071]
- Gli3 acts causally upstream of or within regulation of cell differentiation [genetic interaction: PMID 16284117]
- Gli3 acts causally upstream of or within forebrain radial glial cell differentiation (occurs in cerebral cortex; results in acquisition of features of radial glial cell) [mutant phenotype: PMID 9232833]
- Gli3 acts causally upstream of or within regulation of cell population proliferation [genetic interaction: PMID 17191253]
- Gli3 acts causally upstream of or within hindgut morphogenesis [genetic interaction: PMID 11485934]
- Gli3 acts causally upstream of or within lateral ganglionic eminence cell proliferation (occurs in telencephalon; acts on population of neuroblast (sensu Vertebrata)) [mutant phenotype: PMID 20943929]
- Gli3 acts causally upstream of or within tube development (results in development of esophagus) [genetic interaction: PMID 9731531]
- Gli3 acts causally upstream of or within lateral semicircular canal development (results in development of lateral semicircular canal) [mutant phenotype: PMID 17395647]
- Gli3 acts causally upstream of or within smoothened signaling pathway (occurs in ureter) [genetic interaction: PMID 16396903]
- Gli3 acts causally upstream of or within sagittal suture morphogenesis [mutant phenotype: PMID 20570969]
- Gli3 acts causally upstream of or within anatomical structure development (results in development of cloacal membrane) [genetic interaction: PMID 11485934]
- Gli3 acts causally upstream of or within artery development [genetic interaction: PMID 16968815]
- Gli3 acts causally upstream of or within embryonic digestive tract morphogenesis [mutant phenotype: PMID 16247775]
- Gli3 acts causally upstream of or within anterior semicircular canal development [mutant phenotype: PMID 17395647]
- Gli3 acts causally upstream of or within regulation of gene expression (occurs in embryo; input Boc) [genetic interaction: PMID 18799682]
- Gli3 acts causally upstream of or within regulation of apoptotic process (occurs in brain) [mutant phenotype: PMID 8026071]
- Gli3 acts causally upstream of or within inner ear development [genetic interaction: PMID 17395647]
- Gli3 acts causally upstream of or within dorsal/ventral pattern formation (occurs in medulla oblongata roof) [mutant phenotype: PMID 16571630]
- Gli3 acts causally upstream of or within regulation of bone development [mutant phenotype: PMID 22841643]
- Gli3 acts causally upstream of or within smoothened signaling pathway (occurs in midbrain roof plate) [genetic interaction: PMID 16571630]
- Gli3 acts causally upstream of or within spinal cord motor neuron differentiation (occurs in neural tube; results in acquisition of features of motor neuron) [genetic interaction: PMID 21552265]
- Gli3 acts causally upstream of or within anatomical structure formation involved in morphogenesis (results in formation of anatomical entity trachea) [genetic interaction: PMID 9731531]
- Gli3 acts causally upstream of or within frontal suture morphogenesis [mutant phenotype: PMID 20570969]
- Gli3 acts causally upstream of or within central nervous system development (results in development of neural tube) [genetic interaction: PMID 12435628]
- Gli3 acts causally upstream of or within neural tube development (results in development of midbrain) [mutant phenotype: PMID 8387379]
- Gli3 acts causally upstream of or within mammary gland specification [genetic interaction: PMID 16720875]
- Gli3 acts causally upstream of or within T cell differentiation in thymus (occurs in thymus; results in acquisition of features of double-positive, alpha-beta thymocyte) [mutant phenotype: PMID 15855276]
- Gli3 acts causally upstream of or within tongue development (results in development of tongue) [mutant phenotype: PMID 18816854]
- Gli3 acts causally upstream of or within subpallium development (results in development of telencephalon) [mutant phenotype: PMID 20943929]
- Gli3 acts causally upstream of or within hippocampus development [mutant phenotype: PMID 22235033]
- Gli3 acts causally upstream of or within embryonic digit morphogenesis [genetic interaction: PMID 17714700]
- Gli3 acts causally upstream of or within protein processing [direct assay: PMID 19036983]
- Gli3 acts causally upstream of or within forebrain development (results in development of cerebral cortex mantle layer) [mutant phenotype: PMID 16168404]
- Gli3 acts causally upstream of or within anterior/posterior pattern specification (occurs in hand) [mutant phenotype: PMID 15315762]
- Gli3 acts causally upstream of or within optic nerve morphogenesis [mutant phenotype: PMID 16342201]
- Gli3 acts causally upstream of or within cell differentiation involved in kidney development (occurs in primitive collecting duct) [genetic interaction: PMID 19809516]
- Gli3 acts causally upstream of or within spinal cord dorsal/ventral patterning [genetic interaction: PMID 15215207]
- Gli3 acts causally upstream of or within smoothened signaling pathway (occurs in mesenchyme of metanephros) [genetic interaction: PMID 16396903]
- Gli3 acts causally upstream of or within kidney development (results in development of metanephros) [genetic interaction: PMID 11172440]
- Gli3 acts causally upstream of or within embryonic morphogenesis [mutant phenotype: PMID 8387379]
- Gli3 acts causally upstream of or within lung development (results in development of lung) [mutant phenotype: PMID 9268579]
- Gli3 acts causally upstream of or within axon guidance [mutant phenotype: PMID 15065125]
- Gli3 acts causally upstream of or within smoothened signaling pathway (part of dorsal/ventral neural tube patterning) [genetic interaction: PMID 17395647, PMID 20159594]
- Gli3 acts causally upstream of or within anatomical structure development (results in development of urethra of male) [genetic interaction: PMID 11485934]
- Gli3 acts causally upstream of or within dorsal/ventral pattern formation (occurs in neural tube lateral wall) [mutant phenotype: PMID 12435629]
- Gli3 acts causally upstream of or within oligodendrocyte differentiation (occurs in spinal cord; results in acquisition of features of oligodendrocyte) [genetic interaction: PMID 15880651]
- Gli3 has protein binding; input Ski [physical interaction: PMID 12435627]
- Gli3 has protein binding; input Dzip1; occurs in fibroblast [physical interaction: PMID 23955340]
- Gli3 has protein binding; input Spop [physical interaction: PMID 19684112]
- Gli3 has protein binding; input Sufu [physical interaction: PMID 10920228]
- Gli3 has sequence-specific DNA binding [direct assay: PMID 16611981]
Other statements:
- Gli3 (located in cilium (part of fibroblast)) [direct assay: PMID 19684112]
- Gli3 (located in cilium (part of skeletal muscle myoblast)) [direct assay: PMID 24927541]
- Gli3 (located in cilium) [sequence orthology: PMID 16254602]
- Gli3 (located in cytoplasm (part of fibroblast)) [direct assay: PMID 19684112]
- Gli3 (located in cytoplasm (part of mesenchymal stem cell)) [direct assay: PMID 23955340]
- Gli3 (located in cytoplasm) [direct assay: PMID 12435627]
- Gli3 (located in nuclear speck (part of fibroblast)) [direct assay: PMID 19684112]
- Gli3 (located in nucleus (part of fibroblast)) [direct assay: PMID 19684112]
- Gli3 (located in nucleus (part of mesenchymal stem cell)) [direct assay: PMID 23955340]
- Gli3 (located in nucleus) [sequence orthology: PMID 16254602]
- Gli3 (part of transcription repressor complex) [direct assay: PMID 12435627]